Protoporphyrin-IX biosynthesis in Salmonella heidelberg (strain SL476)

Class: Porphyrin-containing compound metabolism

Sub-pathway: 5-aminolevulinate from L-glutamyl-tRNA(Glu)
Step 1 of 2: Glutamyl-tRNA reductase, gene hemA (SeHA_C1972), UniProt B4TKA5, EC 1.2.1.70
  (S)-4-amino-5-oxopentanoate + tRNA(Glu) + NADP(+) = L-glutamyl-tRNA(Glu) + NADPH + H(+) [RHEA:12344]
  Evidence for the pathway: by sequence model
Step 2 of 2: Glutamate-1-semialdehyde 2,1-aminomutase, gene hemL (SeHA_C0239), UniProt B4TK30, EC 5.4.3.8
  (S)-4-amino-5-oxopentanoate = 5-aminolevulinate [RHEA:14265]
  Cofactors: pyridoxal 5'-phosphate
  Location: Cytoplasm
  Evidence for the pathway: by sequence model

Sub-pathway: coproporphyrinogen-III from 5-aminolevulinate
Step 4 of 4: Uroporphyrinogen decarboxylase, gene hemE (SeHA_C4498), UniProt B4TCT6, EC 4.1.1.37
  uroporphyrinogen III + 4 H(+) = coproporphyrinogen III + 4 CO2 [RHEA:19865]
  Location: Cytoplasm
  Evidence for the pathway: by sequence model

Sub-pathway: protoporphyrinogen-IX from coproporphyrinogen-III (O2 route)
Step 1 of 1: Oxygen-dependent coproporphyrinogen-III oxidase, gene hemF (SeHA_C2711), UniProt B4TCI1, EC 1.3.3.3
  coproporphyrinogen III + O2 + 2 H(+) = protoporphyrinogen IX + 2 CO2 + 2 H2O [RHEA:18257]
  Cofactors: a divalent metal cation
  Location: Cytoplasm
  Evidence for the pathway: by sequence model
